Reactions with no subsystem in Saccharomyces cerevisiae S288C (part 6 of 15)
Subsystem of Dikicioglu2018 - Genome-scale metabolic model of Saccharomyces cerevisiae including comprehensive iron metabolism network (BioModels MODEL1709260000), a genome-scale metabolic model of Saccharomyces cerevisiae S288C. It holds 1799 reactions and 382 genes.

641. phosphatidyl-N,N-dimethylethanolamine methyltransferase (1-16:1, 2-18:1), ER membrane (r_2509)
   phosphatidyl-N,N-dimethylethanolamine (1-16:1, 2-18:1) + S-adenosyl-L-methionine -> H+ + S-adenosyl-L-homocysteine + phosphatidylcholine (1-16:1, 2-18:1)  (endoplasmic reticulum membrane)
   Genes: OPI3 [YJR073C]
   Evidence: PMID 22345606

642. PC phospholipase B (1-16:1, 2-18:1), ER membrane (r_3027)
   phosphatidylcholine (1-16:1, 2-18:1) + H2O -> 1-acylglycerophosphocholine (16:1) + oleate + H+  (endoplasmic reticulum membrane)
   Genes: NTE1 [YML059C]
   Evidence: PMID 22345606

643. fatty-acid--CoA ligase (octadecenoate), ER membrane (r_2199)
   ATP + coenzyme A + oleate <-> AMP + diphosphate + oleoyl-CoA  (endoplasmic reticulum membrane)
   Genes: FAA4 [YMR246W] or FAA1 [YOR317W]
   Evidence: PMID 22345606

644. acyl-CoA:sterol acyltransferase (oleoyl-CoA:episterol), ER membrane (r_0126)
   episterol + oleoyl-CoA <-> coenzyme A + episteryl oleate  (endoplasmic reticulum membrane)
   Genes: ARE1 [YCR048W]
   Evidence: PMID 10672016

645. acyl-CoA:sterol acyltransferase (oleoyl-CoA:ergosterol), ER membrane (r_0127)
   ergosterol + oleoyl-CoA <-> coenzyme A + ergosteryl oleate  (endoplasmic reticulum membrane)
   Genes: ARE1 [YCR048W] or ARE2 [YNR019W]
   Evidence: PMID 10672016

646. isa ergosterol ester for ergosteryl oleate (r_3972)
   ergosteryl oleate -> ergosterol ester  (endoplasmic reticulum membrane)

647. acyl-CoA:sterol acyltransferase (oleoyl-CoA:fecosterol), ER membrane (r_0128)
   fecosterol + oleoyl-CoA <-> coenzyme A + fecosteryl oleate  (endoplasmic reticulum membrane)
   Genes: ARE1 [YCR048W]
   Evidence: PMID 10672016

648. acyl-CoA:sterol acyltransferase (oleoyl-CoA:lanosterol), ER membrane (r_0129)
   lanosterol + oleoyl-CoA <-> coenzyme A + lanosteryl oleate  (endoplasmic reticulum membrane)
   Genes: ARE1 [YCR048W]
   Evidence: PMID 10672016

649. acyl-CoA:sterol acyltransferase (oleoyl-CoA:zymosterol), ER membrane (r_0130)
   zymosterol + oleoyl-CoA <-> coenzyme A + zymosteryl oleate  (endoplasmic reticulum membrane)
   Genes: ARE1 [YCR048W]
   Evidence: PMID 10672016

650. glycerol-3-phosphate acyltransferase (18:1), ER membrane (r_2311)
   oleoyl-CoA + glycerol 3-phosphate -> 1-acyl-sn-glycerol 3-phosphate (18:1) + coenzyme A  (endoplasmic reticulum membrane)
   Genes: GPT2 [YKR067W]
   Evidence: PMID 22345606

651. 1-acyl-sn-glycerol-3-phosphate acyltransferase (1-18:1, 2-16:1), ER membrane (r_2338)
   1-acyl-sn-glycerol 3-phosphate (18:1) + palmitoleoyl-CoA -> coenzyme A + phosphatidate (1-18:1, 2-16:1)  (endoplasmic reticulum membrane)
   Genes: ALE1 [YOR175C]
   Evidence: PMID 22345606

652. PA phosphatase (1-18:1, 2-16:1), ER membrane (r_2350)
   phosphatidate (1-18:1, 2-16:1) + H2O -> phosphate + diglyceride (1-18:1, 2-16:1)  (endoplasmic reticulum membrane)
   Genes: PAH1 [YMR165C]
   Evidence: PMID 22345606

653. diacylglycerol acyltransferase (1-18:1, 2-16:1, 3-16:0), ER membrane (r_2374)
   diglyceride (1-18:1, 2-16:1) + palmitoyl-CoA -> coenzyme A + triglyceride (1-18:1, 2-16:1, 3-16:0)  (endoplasmic reticulum membrane)
   Genes: ARE1 [YCR048W] or ARE2 [YNR019W] or DGA1 [YOR245C]
   Evidence: PMID 22345606

654. isa triglyceride for TAG (1-18:1, 2-16:1, 3-16:0) (r_4012)
   triglyceride (1-18:1, 2-16:1, 3-16:0) -> 0.654321 triglyceride  (endoplasmic reticulum membrane)

655. diacylglycerol acyltransferase (1-18:1, 2-16:1, 3-16:1), ER membrane (r_2382)
   diglyceride (1-18:1, 2-16:1) + palmitoleoyl-CoA -> coenzyme A + triglyceride (1-18:1, 2-16:1, 3-16:1)  (endoplasmic reticulum membrane)
   Genes: ARE1 [YCR048W] or ARE2 [YNR019W] or DGA1 [YOR245C]
   Evidence: PMID 22345606

656. diacylglycerol acyltransferase (1-18:1, 2-16:1, 3-18:0), ER membrane (r_2390)
   diglyceride (1-18:1, 2-16:1) + stearoyl-CoA -> coenzyme A + triglyceride (1-18:1, 2-16:1, 3-18:0)  (endoplasmic reticulum membrane)
   Genes: ARE1 [YCR048W] or ARE2 [YNR019W] or DGA1 [YOR245C]
   Evidence: PMID 22345606

657. isa triglyceride for TAG (1-18:1, 2-16:1, 3-18:0) (r_4028)
   triglyceride (1-18:1, 2-16:1, 3-18:0) -> 0.679012 triglyceride  (endoplasmic reticulum membrane)

658. diacylglycerol acyltransferase (1-18:1, 2-16:1, 3-18:1), ER membrane (r_2398)
   diglyceride (1-18:1, 2-16:1) + oleoyl-CoA -> coenzyme A + triglyceride (1-18:1, 2-16:1, 3-18:1)  (endoplasmic reticulum membrane)
   Genes: ARE1 [YCR048W] or ARE2 [YNR019W] or DGA1 [YOR245C]
   Evidence: PMID 22345606

659. DAG kinase (1-18:1, 2-16:1), ER membrane (r_2515)
   CTP + diglyceride (1-18:1, 2-16:1) -> CDP + H+ + phosphatidate (1-18:1, 2-16:1)  (endoplasmic reticulum membrane)
   Genes: DGK1 [YOR311C]
   Evidence: PMID 22345606

660. CDP-diacylglycerol synthase (1-18:1, 2-16:1), ER membrane (r_2435)
   phosphatidate (1-18:1, 2-16:1) + CTP + H+ <-> diphosphate + CDP-diacylglycerol (1-18:1, 2-16:1)  (endoplasmic reticulum membrane)
   Genes: CDS1 [YBR029C]
   Evidence: PMID 22345606

661. PS synthase (1-18:1, 2-16:1), ER membrane (r_2449)
   CDP-diacylglycerol (1-18:1, 2-16:1) + L-serine -> CMP + H+ + phosphatidyl-L-serine (1-18:1, 2-16:1)  (endoplasmic reticulum membrane)
   Genes: CHO1 [YER026C]
   Evidence: PMID 22345606

662. isa phosphatidyl-L-serine for PS (1-18:1, 2-16:1) (r_3982)
   phosphatidyl-L-serine (1-18:1, 2-16:1) -> 0.689655 phosphatidyl-L-serine  (endoplasmic reticulum membrane)

663. PI synthase (1-18:1, 2-16:1), ER membrane (r_2457)
   CDP-diacylglycerol (1-18:1, 2-16:1) + myo-inositol -> CMP + H+ + 1-phosphatidyl-1D-myo-inositol (1-18:1, 2-16:1)  (endoplasmic reticulum membrane)
   Genes: PIS1 [YPR113W]
   Evidence: PMID 22345606

664. ethanolaminephosphotransferase (1-18:1, 2-16:1), ER membrane (r_2523)
   diglyceride (1-18:1, 2-16:1) + CDP-ethanolamine -> CMP + H+ + phosphatidylethanolamine (1-18:1, 2-16:1)  (endoplasmic reticulum membrane)
   Genes: EPT1 [YHR123W]
   Evidence: PMID 22345606

665. PE methyltransferase (1-18:1, 2-16:1), ER membrane (r_2491)
   phosphatidylethanolamine (1-18:1, 2-16:1) + S-adenosyl-L-methionine -> H+ + S-adenosyl-L-homocysteine + phosphatidyl-N-methylethanolamine (1-18:1, 2-16:1)  (endoplasmic reticulum membrane)
   Genes: CHO2 [YGR157W] or OPI3 [YJR073C]
   Evidence: PMID 22345606

666. phosphatidyl-N-methylethanolamine methyltransferase (1-18:1, 2-16:1), ER membrane (r_2499)
   phosphatidyl-N-methylethanolamine (1-18:1, 2-16:1) + S-adenosyl-L-methionine -> H+ + S-adenosyl-L-homocysteine + phosphatidyl-N,N-dimethylethanolamine (1-18:1, 2-16:1)  (endoplasmic reticulum membrane)
   Genes: OPI3 [YJR073C]
   Evidence: PMID 22345606

667. phosphatidyl-N,N-dimethylethanolamine methyltransferase (1-18:1, 2-16:1), ER membrane (r_2507)
   phosphatidyl-N,N-dimethylethanolamine (1-18:1, 2-16:1) + S-adenosyl-L-methionine -> H+ + S-adenosyl-L-homocysteine + phosphatidylcholine (1-18:1, 2-16:1)  (endoplasmic reticulum membrane)
   Genes: OPI3 [YJR073C]
   Evidence: PMID 22345606

668. PC phospholipase B (1-18:1, 2-16:1), ER membrane (r_3025)
   phosphatidylcholine (1-18:1, 2-16:1) + H2O -> 1-acylglycerophosphocholine (18:1) + palmitoleate + H+  (endoplasmic reticulum membrane)
   Genes: NTE1 [YML059C]
   Evidence: PMID 22345606

669. LPC phospholipase B (18:1), ER membrane (r_3033)
   1-acylglycerophosphocholine (18:1) + H2O -> sn-glycero-3-phosphocholine + oleate + H+  (endoplasmic reticulum membrane)
   Genes: NTE1 [YML059C]
   Evidence: PMID 22345606

670. isa phosphatidylcholine for PC (1-18:1, 2-16:1) (r_3991)
   phosphatidylcholine (1-18:1, 2-16:1) -> 0.7 phosphatidylcholine  (endoplasmic reticulum membrane)

671. isa phosphatidylethanolamine for PE (1-18:1, 2-16:1) (r_4000)
   phosphatidylethanolamine (1-18:1, 2-16:1) -> 0.684211 phosphatidylethanolamine  (endoplasmic reticulum membrane)

672. cholinephosphotransferase (1-18:1, 2-16:1), ER membrane (r_2531)
   diglyceride (1-18:1, 2-16:1) + CDP-choline -> CMP + H+ + phosphatidylcholine (1-18:1, 2-16:1)  (endoplasmic reticulum membrane)
   Genes: EPT1 [YHR123W] or CPT1 [YNL130C]
   Evidence: PMID 22345606

673. 1-acyl-sn-glycerol-3-phosphate acyltransferase (1-18:1, 2-18:1), ER membrane (r_2339)
   1-acyl-sn-glycerol 3-phosphate (18:1) + oleoyl-CoA -> coenzyme A + phosphatidate (1-18:1, 2-18:1)  (endoplasmic reticulum membrane)
   Genes: SLC1 [YDL052C] or ALE1 [YOR175C]
   Evidence: PMID 22345606

674. PA phosphatase (1-18:1, 2-18:1), ER membrane (r_2351)
   phosphatidate (1-18:1, 2-18:1) + H2O -> phosphate + diglyceride (1-18:1, 2-18:1)  (endoplasmic reticulum membrane)
   Genes: PAH1 [YMR165C]
   Evidence: PMID 22345606

675. diacylglycerol acyltransferase (1-18:1, 2-18:1, 3-16:0), ER membrane (r_2375)
   diglyceride (1-18:1, 2-18:1) + palmitoyl-CoA -> coenzyme A + triglyceride (1-18:1, 2-18:1, 3-16:0)  (endoplasmic reticulum membrane)
   Genes: ARE1 [YCR048W] or ARE2 [YNR019W] or DGA1 [YOR245C]
   Evidence: PMID 22345606

676. isa triglyceride for TAG (1-18:1, 2-18:1, 3-16:0) (r_4013)
   triglyceride (1-18:1, 2-18:1, 3-16:0) -> 0.679012 triglyceride  (endoplasmic reticulum membrane)

677. diacylglycerol acyltransferase (1-18:1, 2-18:1, 3-16:1), ER membrane (r_2383)
   diglyceride (1-18:1, 2-18:1) + palmitoleoyl-CoA -> coenzyme A + triglyceride (1-18:1, 2-18:1, 3-16:1)  (endoplasmic reticulum membrane)
   Genes: ARE1 [YCR048W] or ARE2 [YNR019W] or DGA1 [YOR245C]
   Evidence: PMID 22345606

678. diacylglycerol acyltransferase (1-18:1, 2-18:1, 3-18:0), ER membrane (r_2391)
   diglyceride (1-18:1, 2-18:1) + stearoyl-CoA -> coenzyme A + triglyceride (1-18:1, 2-18:1, 3-18:0)  (endoplasmic reticulum membrane)
   Genes: ARE1 [YCR048W] or ARE2 [YNR019W] or DGA1 [YOR245C]
   Evidence: PMID 22345606

679. isa triglyceride for TAG (1-18:1, 2-18:1, 3-18:0) (r_4029)
   triglyceride (1-18:1, 2-18:1, 3-18:0) -> 0.703704 triglyceride  (endoplasmic reticulum membrane)

680. diacylglycerol acyltransferase (1-18:1, 2-18:1, 3-18:1), ER membrane (r_2399)
   diglyceride (1-18:1, 2-18:1) + oleoyl-CoA -> coenzyme A + triglyceride (1-18:1, 2-18:1, 3-18:1)  (endoplasmic reticulum membrane)
   Genes: ARE1 [YCR048W] or ARE2 [YNR019W] or DGA1 [YOR245C]
   Evidence: PMID 22345606

681. DAG kinase (1-18:1, 2-18:1), ER membrane (r_2519)
   CTP + diglyceride (1-18:1, 2-18:1) -> CDP + H+ + phosphatidate (1-18:1, 2-18:1)  (endoplasmic reticulum membrane)
   Genes: DGK1 [YOR311C]
   Evidence: PMID 22345606

682. CDP-diacylglycerol synthase (1-18:1, 2-18:1), ER membrane (r_2439)
   phosphatidate (1-18:1, 2-18:1) + CTP + H+ <-> diphosphate + CDP-diacylglycerol (1-18:1, 2-18:1)  (endoplasmic reticulum membrane)
   Genes: CDS1 [YBR029C]
   Evidence: PMID 22345606

683. PS synthase (1-18:1, 2-18:1), ER membrane (r_2453)
   CDP-diacylglycerol (1-18:1, 2-18:1) + L-serine -> CMP + H+ + phosphatidyl-L-serine (1-18:1, 2-18:1)  (endoplasmic reticulum membrane)
   Genes: CHO1 [YER026C]
   Evidence: PMID 22345606

684. isa phosphatidyl-L-serine for PS (1-18:1, 2-18:1) (r_3986)
   phosphatidyl-L-serine (1-18:1, 2-18:1) -> 0.724138 phosphatidyl-L-serine  (endoplasmic reticulum membrane)

685. PI synthase (1-18:1, 2-18:1), ER membrane (r_2461)
   CDP-diacylglycerol (1-18:1, 2-18:1) + myo-inositol -> CMP + H+ + 1-phosphatidyl-1D-myo-inositol (1-18:1, 2-18:1)  (endoplasmic reticulum membrane)
   Genes: PIS1 [YPR113W]
   Evidence: PMID 22345606

686. ethanolaminephosphotransferase (1-18:1, 2-18:1), ER membrane (r_2527)
   diglyceride (1-18:1, 2-18:1) + CDP-ethanolamine -> CMP + H+ + phosphatidylethanolamine (1-18:1, 2-18:1)  (endoplasmic reticulum membrane)
   Genes: EPT1 [YHR123W]
   Evidence: PMID 22345606

687. PE methyltransferase (1-18:1, 2-18:1), ER membrane (r_2495)
   phosphatidylethanolamine (1-18:1, 2-18:1) + S-adenosyl-L-methionine -> H+ + S-adenosyl-L-homocysteine + phosphatidyl-N-methylethanolamine (1-18:1, 2-18:1)  (endoplasmic reticulum membrane)
   Genes: CHO2 [YGR157W] or OPI3 [YJR073C]
   Evidence: PMID 22345606

688. phosphatidyl-N-methylethanolamine methyltransferase (1-18:1, 2-18:1), ER membrane (r_2503)
   phosphatidyl-N-methylethanolamine (1-18:1, 2-18:1) + S-adenosyl-L-methionine -> H+ + S-adenosyl-L-homocysteine + phosphatidyl-N,N-dimethylethanolamine (1-18:1, 2-18:1)  (endoplasmic reticulum membrane)
   Genes: OPI3 [YJR073C]
   Evidence: PMID 22345606

689. phosphatidyl-N,N-dimethylethanolamine methyltransferase (1-18:1, 2-18:1), ER membrane (r_2511)
   phosphatidyl-N,N-dimethylethanolamine (1-18:1, 2-18:1) + S-adenosyl-L-methionine -> H+ + S-adenosyl-L-homocysteine + phosphatidylcholine (1-18:1, 2-18:1)  (endoplasmic reticulum membrane)
   Genes: OPI3 [YJR073C]
   Evidence: PMID 22345606

690. PC phospholipase B (1-18:1, 2-18:1), ER membrane (r_3029)
   phosphatidylcholine (1-18:1, 2-18:1) + H2O -> 1-acylglycerophosphocholine (18:1) + oleate + H+  (endoplasmic reticulum membrane)
   Genes: NTE1 [YML059C]
   Evidence: PMID 22345606

691. isa phosphatidylcholine for PC (1-18:1, 2-18:1) (r_3995)
   phosphatidylcholine (1-18:1, 2-18:1) -> 0.733333 phosphatidylcholine  (endoplasmic reticulum membrane)

692. isa phosphatidylethanolamine for PE (1-18:1, 2-18:1) (r_4004)
   phosphatidylethanolamine (1-18:1, 2-18:1) -> 0.719298 phosphatidylethanolamine  (endoplasmic reticulum membrane)

693. cholinephosphotransferase (1-18:1, 2-18:1), ER membrane (r_2535)
   diglyceride (1-18:1, 2-18:1) + CDP-choline -> CMP + H+ + phosphatidylcholine (1-18:1, 2-18:1)  (endoplasmic reticulum membrane)
   Genes: EPT1 [YHR123W] or CPT1 [YNL130C]
   Evidence: PMID 22345606

694. dihydroxyacetone phosphate acyltransferase (18:1), ER membrane (r_2315)
   oleoyl-CoA + dihydroxyacetone phosphate -> acylglycerone phosphate (18:1) + coenzyme A  (endoplasmic reticulum membrane)
   Genes: GPT2 [YKR067W]
   Evidence: PMID 22345606

695. acyl dhap reductase (18:1), ER membrane (r_2327)
   acylglycerone phosphate (18:1) + NADPH + H+ -> NADP(+) + 1-acyl-sn-glycerol 3-phosphate (18:1)  (endoplasmic reticulum membrane)
   Genes: AYR1 [YIL124W]
   Evidence: PMID 22345606

696. 1-acyl-sn-glycerol-3-phosphate acyltransferase (1-16:0, 2-18:1), ER membrane (r_2333)
   1-acyl-sn-glycerol 3-phosphate (16:0) + oleoyl-CoA -> coenzyme A + phosphatidate (1-16:0, 2-18:1)  (endoplasmic reticulum membrane)
   Genes: SLC1 [YDL052C] or ALE1 [YOR175C]
   Evidence: PMID 22345606

697. PA phosphatase (1-16:0, 2-18:1), ER membrane (r_2345)
   phosphatidate (1-16:0, 2-18:1) + H2O -> phosphate + diglyceride (1-16:0, 2-18:1)  (endoplasmic reticulum membrane)
   Genes: PAH1 [YMR165C]
   Evidence: PMID 22345606

698. diacylglycerol acyltransferase (1-16:0, 2-18:1, 3-16:0), ER membrane (r_2369)
   diglyceride (1-16:0, 2-18:1) + palmitoyl-CoA -> coenzyme A + triglyceride (1-16:0, 2-18:1, 3-16:0)  (endoplasmic reticulum membrane)
   Genes: ARE1 [YCR048W] or ARE2 [YNR019W] or DGA1 [YOR245C]
   Evidence: PMID 22345606

699. isa triglyceride for TAG (1-16:0, 2-18:1, 3-16:0) (r_4007)
   triglyceride (1-16:0, 2-18:1, 3-16:0) -> 0.654321 triglyceride  (endoplasmic reticulum membrane)

700. diacylglycerol acyltransferase (1-16:0, 2-18:1, 3-16:1), ER membrane (r_2377)
   diglyceride (1-16:0, 2-18:1) + palmitoleoyl-CoA -> coenzyme A + triglyceride (1-16:0, 2-18:1, 3-16:1)  (endoplasmic reticulum membrane)
   Genes: ARE1 [YCR048W] or ARE2 [YNR019W] or DGA1 [YOR245C]
   Evidence: PMID 22345606

701. diacylglycerol acyltransferase (1-16:0, 2-18:1, 3-18:0), ER membrane (r_2385)
   diglyceride (1-16:0, 2-18:1) + stearoyl-CoA -> coenzyme A + triglyceride (1-16:0, 2-18:1, 3-18:0)  (endoplasmic reticulum membrane)
   Genes: ARE1 [YCR048W] or ARE2 [YNR019W] or DGA1 [YOR245C]
   Evidence: PMID 22345606

702. isa triglyceride for TAG (1-16:0, 2-18:1, 3-18:0) (r_4023)
   triglyceride (1-16:0, 2-18:1, 3-18:0) -> 0.679012 triglyceride  (endoplasmic reticulum membrane)

703. diacylglycerol acyltransferase (1-16:0, 2-18:1, 3-18:1), ER membrane (r_2393)
   diglyceride (1-16:0, 2-18:1) + oleoyl-CoA -> coenzyme A + triglyceride (1-16:0, 2-18:1, 3-18:1)  (endoplasmic reticulum membrane)
   Genes: ARE1 [YCR048W] or ARE2 [YNR019W] or DGA1 [YOR245C]
   Evidence: PMID 22345606

704. DAG kinase (1-16:0, 2-18:1), ER membrane (r_2516)
   CTP + diglyceride (1-16:0, 2-18:1) -> CDP + H+ + phosphatidate (1-16:0, 2-18:1)  (endoplasmic reticulum membrane)
   Genes: DGK1 [YOR311C]
   Evidence: PMID 22345606

705. CDP-diacylglycerol synthase (1-16:0, 2-18:1), ER membrane (r_2436)
   phosphatidate (1-16:0, 2-18:1) + CTP + H+ <-> diphosphate + CDP-diacylglycerol (1-16:0, 2-18:1)  (endoplasmic reticulum membrane)
   Genes: CDS1 [YBR029C]
   Evidence: PMID 22345606

706. PS synthase (1-16:0, 2-18:1), ER membrane (r_2450)
   CDP-diacylglycerol (1-16:0, 2-18:1) + L-serine -> CMP + H+ + phosphatidyl-L-serine (1-16:0, 2-18:1)  (endoplasmic reticulum membrane)
   Genes: CHO1 [YER026C]
   Evidence: PMID 22345606

707. isa phosphatidyl-L-serine for PS (1-16:0, 2-18:1) (r_3983)
   phosphatidyl-L-serine (1-16:0, 2-18:1) -> 0.689655 phosphatidyl-L-serine  (endoplasmic reticulum membrane)

708. PI synthase (1-16:0, 2-18:1), ER membrane (r_2458)
   CDP-diacylglycerol (1-16:0, 2-18:1) + myo-inositol -> CMP + H+ + 1-phosphatidyl-1D-myo-inositol (1-16:0, 2-18:1)  (endoplasmic reticulum membrane)
   Genes: PIS1 [YPR113W]
   Evidence: PMID 22345606

709. ethanolaminephosphotransferase (1-16:0, 2-18:1), ER membrane (r_2524)
   diglyceride (1-16:0, 2-18:1) + CDP-ethanolamine -> CMP + H+ + phosphatidylethanolamine (1-16:0, 2-18:1)  (endoplasmic reticulum membrane)
   Genes: EPT1 [YHR123W]
   Evidence: PMID 22345606

710. PE methyltransferase (1-16:0, 2-18:1), ER membrane (r_2492)
   phosphatidylethanolamine (1-16:0, 2-18:1) + S-adenosyl-L-methionine -> H+ + S-adenosyl-L-homocysteine + phosphatidyl-N-methylethanolamine (1-16:0, 2-18:1)  (endoplasmic reticulum membrane)
   Genes: CHO2 [YGR157W] or OPI3 [YJR073C]
   Evidence: PMID 22345606

711. phosphatidyl-N-methylethanolamine methyltransferase (1-16:0, 2-18:1), ER membrane (r_2500)
   phosphatidyl-N-methylethanolamine (1-16:0, 2-18:1) + S-adenosyl-L-methionine -> H+ + S-adenosyl-L-homocysteine + phosphatidyl-N,N-dimethylethanolamine (1-16:0, 2-18:1)  (endoplasmic reticulum membrane)
   Genes: OPI3 [YJR073C]
   Evidence: PMID 22345606

712. phosphatidyl-N,N-dimethylethanolamine methyltransferase (1-16:0, 2-18:1), ER membrane (r_2508)
   phosphatidyl-N,N-dimethylethanolamine (1-16:0, 2-18:1) + S-adenosyl-L-methionine -> H+ + S-adenosyl-L-homocysteine + phosphatidylcholine (1-16:0, 2-18:1)  (endoplasmic reticulum membrane)
   Genes: OPI3 [YJR073C]
   Evidence: PMID 22345606

713. PC phospholipase B (1-16:0, 2-18:1), ER membrane (r_3026)
   phosphatidylcholine (1-16:0, 2-18:1) + H2O -> 1-acylglycerophosphocholine (16:0) + oleate + H+  (endoplasmic reticulum membrane)
   Genes: NTE1 [YML059C]
   Evidence: PMID 22345606

714. LPC phospholipase B (16:0), ER membrane (r_3030)
   1-acylglycerophosphocholine (16:0) + H2O -> sn-glycero-3-phosphocholine + palmitate + H+  (endoplasmic reticulum membrane)
   Genes: NTE1 [YML059C]
   Evidence: PMID 22345606

715. fatty-acid--CoA ligase (hexadecanoate), ER membrane (r_2196)
   ATP + coenzyme A + palmitate <-> AMP + diphosphate + palmitoyl-CoA  (endoplasmic reticulum membrane)
   Genes: FAA4 [YMR246W] or FAA1 [YOR317W]
   Evidence: PMID 22345606

716. glycerol-3-phosphate acyltransferase (16:0), ER membrane (r_2308)
   palmitoyl-CoA + glycerol 3-phosphate -> 1-acyl-sn-glycerol 3-phosphate (16:0) + coenzyme A  (endoplasmic reticulum membrane)
   Genes: SCT1 [YBL011W] or GPT2 [YKR067W]
   Evidence: PMID 22345606

717. 1-acyl-sn-glycerol-3-phosphate acyltransferase (1-16:0, 2-16:1), ER membrane (r_2332)
   1-acyl-sn-glycerol 3-phosphate (16:0) + palmitoleoyl-CoA -> coenzyme A + phosphatidate (1-16:0, 2-16:1)  (endoplasmic reticulum membrane)
   Genes: ALE1 [YOR175C]
   Evidence: PMID 22345606

718. PA phosphatase (1-16:0, 2-16:1), ER membrane (r_2344)
   phosphatidate (1-16:0, 2-16:1) + H2O -> phosphate + diglyceride (1-16:0, 2-16:1)  (endoplasmic reticulum membrane)
   Genes: PAH1 [YMR165C]
   Evidence: PMID 22345606

719. diacylglycerol acyltransferase (1-16:0, 2-16:1, 3-16:0), ER membrane (r_2368)
   diglyceride (1-16:0, 2-16:1) + palmitoyl-CoA -> coenzyme A + triglyceride (1-16:0, 2-16:1, 3-16:0)  (endoplasmic reticulum membrane)
   Genes: ARE1 [YCR048W] or ARE2 [YNR019W] or DGA1 [YOR245C]
   Evidence: PMID 22345606

720. isa triglyceride for TAG (1-16:0, 2-16:1, 3-16:0) (r_4006)
   triglyceride (1-16:0, 2-16:1, 3-16:0) -> 0.62963 triglyceride  (endoplasmic reticulum membrane)

721. diacylglycerol acyltransferase (1-16:0, 2-16:1, 3-16:1), ER membrane (r_2376)
   diglyceride (1-16:0, 2-16:1) + palmitoleoyl-CoA -> coenzyme A + triglyceride (1-16:0, 2-16:1, 3-16:1)  (endoplasmic reticulum membrane)
   Genes: ARE1 [YCR048W] or ARE2 [YNR019W] or DGA1 [YOR245C]
   Evidence: PMID 22345606

722. diacylglycerol acyltransferase (1-16:0, 2-16:1, 3-18:0), ER membrane (r_2384)
   diglyceride (1-16:0, 2-16:1) + stearoyl-CoA -> coenzyme A + triglyceride (1-16:0, 2-16:1, 3-18:0)  (endoplasmic reticulum membrane)
   Genes: ARE1 [YCR048W] or ARE2 [YNR019W] or DGA1 [YOR245C]
   Evidence: PMID 22345606

723. isa triglyceride for TAG (1-16:0, 2-16:1, 3-18:0) (r_4022)
   triglyceride (1-16:0, 2-16:1, 3-18:0) -> 0.654321 triglyceride  (endoplasmic reticulum membrane)

724. diacylglycerol acyltransferase (1-16:0, 2-16:1, 3-18:1), ER membrane (r_2392)
   diglyceride (1-16:0, 2-16:1) + oleoyl-CoA -> coenzyme A + triglyceride (1-16:0, 2-16:1, 3-18:1)  (endoplasmic reticulum membrane)
   Genes: ARE1 [YCR048W] or ARE2 [YNR019W] or DGA1 [YOR245C]
   Evidence: PMID 22345606

725. DAG kinase (1-16:0, 2-16:1), ER membrane (r_2512)
   CTP + diglyceride (1-16:0, 2-16:1) -> CDP + H+ + phosphatidate (1-16:0, 2-16:1)  (endoplasmic reticulum membrane)
   Genes: DGK1 [YOR311C]
   Evidence: PMID 22345606

726. CDP-diacylglycerol synthase (1-16:0, 2-16:1), ER membrane (r_2432)
   phosphatidate (1-16:0, 2-16:1) + CTP + H+ <-> diphosphate + CDP-diacylglycerol (1-16:0, 2-16:1)  (endoplasmic reticulum membrane)
   Genes: CDS1 [YBR029C]
   Evidence: PMID 22345606

727. PS synthase (1-16:0, 2-16:1), ER membrane (r_2446)
   CDP-diacylglycerol (1-16:0, 2-16:1) + L-serine -> CMP + H+ + phosphatidyl-L-serine (1-16:0, 2-16:1)  (endoplasmic reticulum membrane)
   Genes: CHO1 [YER026C]
   Evidence: PMID 22345606

728. isa phosphatidyl-L-serine for PS (1-16:0, 2-16:1) (r_3979)
   phosphatidyl-L-serine (1-16:0, 2-16:1) -> 0.655172 phosphatidyl-L-serine  (endoplasmic reticulum membrane)

729. PI synthase (1-16:0, 2-16:1), ER membrane (r_2454)
   CDP-diacylglycerol (1-16:0, 2-16:1) + myo-inositol -> CMP + H+ + 1-phosphatidyl-1D-myo-inositol (1-16:0, 2-16:1)  (endoplasmic reticulum membrane)
   Genes: PIS1 [YPR113W]
   Evidence: PMID 22345606

730. ethanolaminephosphotransferase (1-16:0, 2-16:1), ER membrane (r_2520)
   diglyceride (1-16:0, 2-16:1) + CDP-ethanolamine -> CMP + H+ + phosphatidylethanolamine (1-16:0, 2-16:1)  (endoplasmic reticulum membrane)
   Genes: EPT1 [YHR123W]
   Evidence: PMID 22345606

731. PE methyltransferase (1-16:0, 2-16:1), ER membrane (r_2488)
   phosphatidylethanolamine (1-16:0, 2-16:1) + S-adenosyl-L-methionine -> H+ + S-adenosyl-L-homocysteine + phosphatidyl-N-methylethanolamine (1-16:0, 2-16:1)  (endoplasmic reticulum membrane)
   Genes: CHO2 [YGR157W] or OPI3 [YJR073C]
   Evidence: PMID 22345606

732. phosphatidyl-N-methylethanolamine methyltransferase (1-16:0, 2-16:1), ER membrane (r_2496)
   phosphatidyl-N-methylethanolamine (1-16:0, 2-16:1) + S-adenosyl-L-methionine -> H+ + S-adenosyl-L-homocysteine + phosphatidyl-N,N-dimethylethanolamine (1-16:0, 2-16:1)  (endoplasmic reticulum membrane)
   Genes: OPI3 [YJR073C]
   Evidence: PMID 22345606

733. phosphatidyl-N,N-dimethylethanolamine methyltransferase (1-16:0, 2-16:1), ER membrane (r_2504)
   phosphatidyl-N,N-dimethylethanolamine (1-16:0, 2-16:1) + S-adenosyl-L-methionine -> H+ + S-adenosyl-L-homocysteine + phosphatidylcholine (1-16:0, 2-16:1)  (endoplasmic reticulum membrane)
   Genes: OPI3 [YJR073C]
   Evidence: PMID 22345606

734. PC phospholipase B (1-16:0, 2-16:1), ER membrane (r_3022)
   phosphatidylcholine (1-16:0, 2-16:1) + H2O -> 1-acylglycerophosphocholine (16:0) + palmitoleate + H+  (endoplasmic reticulum membrane)
   Genes: NTE1 [YML059C]
   Evidence: PMID 22345606

735. isa phosphatidylcholine for PC (1-16:0, 2-16:1) (r_3988)
   phosphatidylcholine (1-16:0, 2-16:1) -> 0.666667 phosphatidylcholine  (endoplasmic reticulum membrane)

736. isa phosphatidylethanolamine for PE (1-16:0, 2-16:1) (r_3997)
   phosphatidylethanolamine (1-16:0, 2-16:1) -> 0.649123 phosphatidylethanolamine  (endoplasmic reticulum membrane)

737. cholinephosphotransferase (1-16:0, 2-16:1), ER membrane (r_2528)
   diglyceride (1-16:0, 2-16:1) + CDP-choline -> CMP + H+ + phosphatidylcholine (1-16:0, 2-16:1)  (endoplasmic reticulum membrane)
   Genes: EPT1 [YHR123W] or CPT1 [YNL130C]
   Evidence: PMID 22345606

738. dihydroxyacetone phosphate acyltransferase (16:0), ER membrane (r_2312)
   palmitoyl-CoA + dihydroxyacetone phosphate -> acylglycerone phosphate (16:0) + coenzyme A  (endoplasmic reticulum membrane)
   Genes: SCT1 [YBL011W] or GPT2 [YKR067W]
   Evidence: PMID 22345606

739. acyl dhap reductase (16:0), ER membrane (r_2324)
   acylglycerone phosphate (16:0) + NADPH + H+ -> NADP(+) + 1-acyl-sn-glycerol 3-phosphate (16:0)  (endoplasmic reticulum membrane)
   Genes: AYR1 [YIL124W]
   Evidence: PMID 22345606

740. diacylglycerol acyltransferase (1-18:0, 2-18:1, 3-16:0), ER membrane (r_2373)
   diglyceride (1-18:0, 2-18:1) + palmitoyl-CoA -> coenzyme A + triglyceride (1-18:0, 2-18:1, 3-16:0)  (endoplasmic reticulum membrane)
   Genes: ARE1 [YCR048W] or ARE2 [YNR019W] or DGA1 [YOR245C]
   Evidence: PMID 22345606

741. isa triglyceride for TAG (1-18:0, 2-18:1, 3-16:0) (r_4011)
   triglyceride (1-18:0, 2-18:1, 3-16:0) -> 0.679012 triglyceride  (endoplasmic reticulum membrane)

742. isa phosphatidylcholine for PC (1-16:0, 2-18:1) (r_3992)
   phosphatidylcholine (1-16:0, 2-18:1) -> 0.7 phosphatidylcholine  (endoplasmic reticulum membrane)

743. isa phosphatidylethanolamine for PE (1-16:0, 2-18:1) (r_4001)
   phosphatidylethanolamine (1-16:0, 2-18:1) -> 0.684211 phosphatidylethanolamine  (endoplasmic reticulum membrane)

744. cholinephosphotransferase (1-16:0, 2-18:1), ER membrane (r_2532)
   diglyceride (1-16:0, 2-18:1) + CDP-choline -> CMP + H+ + phosphatidylcholine (1-16:0, 2-18:1)  (endoplasmic reticulum membrane)
   Genes: EPT1 [YHR123W] or CPT1 [YNL130C]
   Evidence: PMID 22345606

745. 1-acyl-sn-glycerol-3-phosphate acyltransferase (1-18:0, 2-18:1), ER membrane (r_2337)
   1-acyl-sn-glycerol 3-phosphate (18:0) + oleoyl-CoA -> coenzyme A + phosphatidate (1-18:0, 2-18:1)  (endoplasmic reticulum membrane)
   Genes: SLC1 [YDL052C] or ALE1 [YOR175C]
   Evidence: PMID 22345606

746. PA phosphatase (1-18:0, 2-18:1), ER membrane (r_2349)
   phosphatidate (1-18:0, 2-18:1) + H2O -> phosphate + diglyceride (1-18:0, 2-18:1)  (endoplasmic reticulum membrane)
   Genes: PAH1 [YMR165C]
   Evidence: PMID 22345606

747. diacylglycerol acyltransferase (1-18:0, 2-18:1, 3-16:1), ER membrane (r_2381)
   diglyceride (1-18:0, 2-18:1) + palmitoleoyl-CoA -> coenzyme A + triglyceride (1-18:0, 2-18:1, 3-16:1)  (endoplasmic reticulum membrane)
   Genes: ARE1 [YCR048W] or ARE2 [YNR019W] or DGA1 [YOR245C]
   Evidence: PMID 22345606

748. diacylglycerol acyltransferase (1-18:0, 2-18:1, 3-18:0), ER membrane (r_2389)
   diglyceride (1-18:0, 2-18:1) + stearoyl-CoA -> coenzyme A + triglyceride (1-18:0, 2-18:1, 3-18:0)  (endoplasmic reticulum membrane)
   Genes: ARE1 [YCR048W] or ARE2 [YNR019W] or DGA1 [YOR245C]
   Evidence: PMID 22345606

749. isa triglyceride for TAG (1-18:0, 2-18:1, 3-18:0) (r_4027)
   triglyceride (1-18:0, 2-18:1, 3-18:0) -> 0.703704 triglyceride  (endoplasmic reticulum membrane)

750. diacylglycerol acyltransferase (1-18:0, 2-18:1, 3-18:1), ER membrane (r_2397)
   diglyceride (1-18:0, 2-18:1) + oleoyl-CoA -> coenzyme A + triglyceride (1-18:0, 2-18:1, 3-18:1)  (endoplasmic reticulum membrane)
   Genes: ARE1 [YCR048W] or ARE2 [YNR019W] or DGA1 [YOR245C]
   Evidence: PMID 22345606

751. DAG kinase (1-18:0, 2-18:1), ER membrane (r_2518)
   CTP + diglyceride (1-18:0, 2-18:1) -> CDP + H+ + phosphatidate (1-18:0, 2-18:1)  (endoplasmic reticulum membrane)
   Genes: DGK1 [YOR311C]
   Evidence: PMID 22345606

752. CDP-diacylglycerol synthase (1-18:0, 2-18:1), ER membrane (r_2438)
   phosphatidate (1-18:0, 2-18:1) + CTP + H+ <-> diphosphate + CDP-diacylglycerol (1-18:0, 2-18:1)  (endoplasmic reticulum membrane)
   Genes: CDS1 [YBR029C]
   Evidence: PMID 22345606

753. PS synthase (1-18:0, 2-18:1), ER membrane (r_2452)
   CDP-diacylglycerol (1-18:0, 2-18:1) + L-serine -> CMP + H+ + phosphatidyl-L-serine (1-18:0, 2-18:1)  (endoplasmic reticulum membrane)
   Genes: CHO1 [YER026C]
   Evidence: PMID 22345606

754. isa phosphatidyl-L-serine for PS (1-18:0, 2-18:1) (r_3985)
   phosphatidyl-L-serine (1-18:0, 2-18:1) -> 0.724138 phosphatidyl-L-serine  (endoplasmic reticulum membrane)

755. PI synthase (1-18:0, 2-18:1), ER membrane (r_2460)
   CDP-diacylglycerol (1-18:0, 2-18:1) + myo-inositol -> CMP + H+ + 1-phosphatidyl-1D-myo-inositol (1-18:0, 2-18:1)  (endoplasmic reticulum membrane)
   Genes: PIS1 [YPR113W]
   Evidence: PMID 22345606

756. lysoPI acyltransferase (1-18:0, 2-18:1), ER membrane (r_2463)
   sn-2-acyl-1-lysophosphatidylinositol (18:1) + stearoyl-CoA <-> coenzyme A + 1-phosphatidyl-1D-myo-inositol (1-18:0, 2-18:1)  (endoplasmic reticulum membrane)
   Genes: CST26 [YBR042C]
   Evidence: PMID 22345606

757. ethanolaminephosphotransferase (1-18:0, 2-18:1), ER membrane (r_2526)
   diglyceride (1-18:0, 2-18:1) + CDP-ethanolamine -> CMP + H+ + phosphatidylethanolamine (1-18:0, 2-18:1)  (endoplasmic reticulum membrane)
   Genes: EPT1 [YHR123W]
   Evidence: PMID 22345606